IFN-λ4 Conundrum: When a Good Interferon Goes Bad
The IFN-λ4 Conundrum: When a Good Interferon Goes Bad. Olusegun O. Onabajo, et al. J Interferon Cytokine Res. 2019 Oct 1;39(10):636-641. PMC6767864, F2

Proposed mechanisms of negative regulation of IFN responses by IFN-λ4. Binding of IFN-λ4 to its receptors IFNLR1 and IL10R2 leads to phosphorylation and dimerization of STAT1 and STAT2, recruitment of IRF9, and formation of ISGF3 complex. ISGF3 complex activates ISRE, leading to expression of multiple ISGs, including USP18 and ISG15. SOCS1 expression is also induced by IFN-λ4, although the role of the ISGF3 complex in SOCS1 induction is unclear. SOCS1 inhibits the formation of ISGF3 complex by inhibiting STAT1 phosphorylation by type III IFNs but to a lesser extent than by IFN-α. In contrast, USP18 inhibits binding of JAK1 to IFNAR2, thus reducing the effectiveness of IFN-α in activating the JAK/STAT pathway. USP18 also targets ISG15 for ubiquitination, thus inhibiting the process of ISGlyation. IL10R2, interleukin 10 receptor 2; ISGs, IFN-stimulated genes; ISRE, interferon-sensitive response element; SOCS1, suppressor of cytokine signaling. Color images are available online.

Candidate Homo sapiens genes, from OCR of the figure and alias matching: IFNA4, IFNAR2, IFNLR1, TYK2, JAK1, USP18, ISG15
